Prmt5 (MGI:MGI:1351645)
Organism: Mus musculus
Type: Gene Ontology causal activity model

Annotated activities:
- Prmt5 has chromatin binding [PMID 18347060]
- Prmt5 has methyltransferase activity [PMID 15369763]
- Prmt5 acts causally upstream of or within negative regulation of transcription by RNA polymerase II [PMID 18347060]
- Prmt5 acts causally upstream of or within peptidyl-arginine N-methylation [PMID 15369763]
- Prmt5 has protein heterodimerization activity [PMID 18495660]
Other statements:
- Prmt5 (located in nucleus (part of spermatocyte)) [PMID 16787967]